Tazomeline citrate (USAN)
KEGG drug D06015

Properties
- Formula: C14H23N3S2. C6H8O7
- Exact mass: 489.1603
- Mol weight: 489.61

Efficacy
- Dementia therapeutic agent, Muscarinic acetylcholine receptor agonist

Pathways of the targets
- Neuroactive ligand-receptor interaction (hsa04080)
- Cholinergic synapse (hsa04725)

Interactions
- Drug interaction

Class
- Neuropsychiatric agent
- DG01490  Muscarinic cholinergic receptor agonist

Classification
- Drug groups > Neuropsychiatric agent > DG01490  Muscarinic cholinergic receptor agonist
- Target-based classification of drugs > G Protein-coupled receptors > Rhodopsin family > Acetylcholine (muscarinic) > CHRM

Comment
- Alzheimer's disease treatment

Cross-references
- CAS: 175615-45-9
- PubChem: 47207673
- LigandBox: D06015
